methylnaltrexone
organism not stated, Comparative Toxicogenomics Database, MeSH C032257

Interactions in context:
- methylnaltrexone binds to and results in decreased activity of OPRM1 protein (PMID 18183536)
